MNXR120778: reaction in the MetaNetX namespace

Reaction: dTDP-beta-L-rhamnose + a dimycocerosyl phenolphthiocerol = dTDP + an (alpha-L-rhamnopyranosyl) dimycocerosyl phenol-phthiocerol + H(+)
Mass and charge balanced.
Compounds:
- dTDP-beta-L-rhamnose (MNXM1106112; chebi:57510), C16H24N2O15P2, charge -2, SMILES CC1=CN([C@H]2C[C@H](O)[C@@H](COP(=O)([O-])OP(=O)([O-])O[C@H]3O[C@@H](C)[C@H](O)[C@@H](O)[C@H]3O)O2)C(=O)NC1=O
- a dimycocerosyl phenolphthiocerol (MNXM164455; metacycM:CPD-18669), C79H143O6*6, charge 0, SMILES [*]CCCCCCCCCCCCC[C@@H]([*])C[C@@H](C)C[C@@H](C)C[C@@H](C)C(=O)O[C@H](CCCCCCCCCCCCC[*]C1=CC=C(O)C=C1)C[C@@H](CCCC[C@H](C)[C@@H](C[*])OC)OC(=O)[C@H](C)C[C@H](C)C[C@H](C)C[C@H]([*])CCCCCCCCCCCCC[*]
- dTDP (MNXM152; chebi:58369), C10H13N2O11P2, charge -3, SMILES CC1=CN([C@H]2C[C@H](O)[C@@H](COP(=O)([O-])OP(=O)([O-])[O-])O2)C(=O)NC1=O
- an (alpha-L-rhamnopyranosyl) dimycocerosyl phenol-phthiocerol (MNXM164521; metacycM:CPD-18680), C85H153O10*6, charge 0, SMILES [*]CCCCCCCCCCCCC[C@@H]([*])C[C@@H](C)C[C@@H](C)C[C@@H](C)C(=O)O[C@H](CCCCCCCCCCCCC[*]C1=CC=C(O[C@@H]2O[C@@H](C)[C@H](O)[C@@H](O)[C@H]2O)C=C1)C[C@@H](CCCC[C@H](C)[C@@H](C[*])OC)OC(=O)[C@H](C)C[C@H](C)C[C@H](C)C[C@H]([*])CCCCCCCCCCCCC[*]
- H(+) (MNXM1; mnx:PROTON), H, charge 1, SMILES [H+]
EC numbers: 2.4.1.M3

The same reaction in each source database:
- MetaCyc RXN-17249: a dimycocerosyl phenolphthiocerol + dTDP-beta-L-rhamnose => an (alpha-L-rhamnopyranosyl) dimycocerosyl phenol-phthiocerol + dTDP + H+
